Calcium channel N type blocker
KEGG drug group DG01572

Class:
* Cardiovascular agent
* DG01575  Calcium channel blocker

Members:
* D01173  Cilnidipine (JP18/INN)  <JP>
* Ziconotide
* D06363  Ziconotide (USAN/INN)
* D08686  Ziconotide acetate  <US>
